Complex: Ccdc36-Mei4-Rec114 complex
Organism: Mus musculus
Source: CORUM 5.0

Subunits:
Iho1
Mei4
Rec114